MNXR206971: reaction in the MetaNetX namespace

Reaction: Adenylyl-[ThiS protein] (MNXM1563917) + S-sulfanylcysteine-[IscS protein] (MNXM1564015) + NADPH (MNXM738702) = HS-[IscS protein] (MNXM1564014) + Thiocarboxy-[ThiS protein] (MNXM1564109) + NADP(+) (MNXM5) + AMP (MNXM728294)
Not balanced or not checked.
Compounds:
- Adenylyl-[ThiS protein] (MNXM1563917; vmhM:athis), C14H19N7O9P*, charge 0, SMILES [*]NCC(=O)NCC(=O)OP(=O)(O)OC[C@H]1O[C@@H](N2C=NC3=C2N=CN=C3N)[C@H](O)[C@@H]1O
- S-sulfanylcysteine-[IscS protein] (MNXM1564015; vmhM:iscssh), C4H6N2O2S2*2, charge 0, SMILES [*]NC(=O)[C@H](CSS)NC([*])=O
- NADPH (MNXM738702; chebi:57783), C21H26N7O17P3, charge -4, SMILES NC(=O)C1=CN([C@@H]2O[C@H](COP(=O)([O-])OP(=O)([O-])OC[C@H]3O[C@@H](N4C=NC5=C4N=CN=C5N)[C@H](OP(=O)([O-])[O-])[C@@H]3O)[C@@H](O)[C@H]2O)C=CC1
- HS-[IscS protein] (MNXM1564014; vmhM:iscsh), C4H6N2O2S*2, charge 0, SMILES [*]NC(=O)[C@H](CS)NC([*])=O
- Thiocarboxy-[ThiS protein] (MNXM1564109; vmhM:thissh), C4H7N2O2S*, charge 0, SMILES [*]NCC(=O)NCC(=O)S
- NADP(+) (MNXM5; chebi:58349), C21H25N7O17P3, charge -3, SMILES NC(=O)C1=CC=C[N+]([C@@H]2O[C@H](COP(=O)([O-])OP(=O)([O-])OC[C@H]3O[C@@H](N4C=NC5=C4N=CN=C5N)[C@H](OP(=O)([O-])[O-])[C@@H]3O)[C@@H](O)[C@H]2O)=C1
- AMP (MNXM728294; chebi:456215), C10H12N5O7P, charge -2, SMILES NC1=NC=NC2=C1N=CN2[C@@H]1O[C@H](COP(=O)([O-])[O-])[C@@H](O)[C@H]1O

The same reaction in each source database:
- VMH THII: Nicotinamide adenine dinucleotide phosphate - reduced + S-sulfanylcysteine-[IscS protein] + Adenylyl-[ThiS protein] => Nicotinamide adenine dinucleotide phosphate + AMP + Thiocarboxy-[ThiS protein] + HS-[IscS protein]
